Protein lipoylation via endogenous pathway in Halorubrum lacusprofundi (strain ATCC 49239 / DSM 5036 / JCM 8891 / ACAM 34)

Class: Protein modification

Sub-pathway: protein N(6)-(lipoyl)lysine from octanoyl-[acyl-carrier-protein]
Step 2 of 2: Lipoyl synthase, gene lipA (Hlac_2099), UniProt B9LR22, EC 2.8.1.8
  [[Fe-S] cluster scaffold protein carrying a second [4Fe-4S](2+) cluster] + N(6)-octanoyl-L-lysyl-[protein] + 2 oxidized [2Fe-2S]-[ferredoxin] + 2 S-adenosyl-L-methionine + 4 H(+) = [[Fe-S] cluster scaffold protein] + N(6)-[(R)-dihydrolipoyl]-L-lysyl-[protein] + 4 Fe(3+) + 2 hydrogen sulfide + 2 5'-deoxyadenosine + 2 L-methionine + 2 reduced [2Fe-2S]-[ferredoxin] [RHEA:16585]
  Cofactors: [4Fe-4S] cluster
  Location: Cytoplasm
  Evidence for the pathway: by sequence model
